JWS Online model bungay3


The SBML for this model was obtained from the BioModels database (BioModels ID: BIOMD0000000334) Biomodels notes: Thrombin generation model. Factors are denoted by their numbers, with _l and _f suffixes depending on whether they are lipid-bound or fluid phase. Vesicle concentration is derived from LIPID (concentration of head groups) using the formula [vesicle] * 4*10nm^2*pi / 0.74nm^2 per head group. The model was integrated and simulated using Copasi 4.6.32 and plotted using Matplotlib to reproduce figure 4 of the article. JWS Online curation: This model was curated by reproducing the figures as described in the BioModels Notes. No additional changes were made.

A mathematical model of lipid-mediated thrombin generation.

  • Sharene D Bungay
  • Patricia A Gentry
  • Rodney D Gentry
Math Med Biol 2003; 20 (1): 105-129
Abstract
Thrombin is an enzyme that is generated in both vascular and non-vascular systems. In blood coagulation, a fundamental process in all species, thrombin induces the formation of a fibrin clot. A dynamical model of thrombin generation in the presence of lipid surfaces is presented. This model also includes the self-regulating thrombin feedback reactions, the thrombomodulin-protein C-protein S inhibitory system, tissue factor pathway inhibitor (TFPI), and the inhibitor, antithrombin (AT). The dynamics of this complex system were found to be highly lipid dependent, as would be expected from experimental studies. Simulations of this model indicate that a threshold lipid level is required to generate physiologically relevant amounts of thrombin. The dependence of the onset, the peak levels, and the duration of thrombin generation on lipid was saturable. The lipid concentration affects the way in which the inhibitors modulate thrombin production. A novel feature of this model is the inclusion of the dynamical protein C pathway, initiated by thrombin feedback. This inhibitory system exerts its effects on the lipid surface, where its substrates are formed. The maximum impact of TFPI occurs at intermediate vesicle concentrations. Inhibition by AT is only indirectly affected by the lipid since AT irreversibly binds only to solution phase proteins. In a system with normal plasma concentrations of the proteins involved in thrombin formation, the combination of these three inhibitors is sufficient both to effectively stop thrombin generation prior to the exhaustion of its precursor, prothrombin, and to inhibit all thrombin formed. This model can be used to predict thrombin generation under extreme lipid conditions that are difficult to implement experimentally and to examine thrombin generation in non-vascular systems.

1e-09 mole
Compartments (id, dimensions, size)
compartment Cell 3.0 1.0
Species (id, initial quantity, compartment)
APC_PS_VIIIa_l APC_PS_VIIIa_l 0.0 compartment (Cell)
APC_PS_Va_l APC_PS_Va_l 0.0 compartment (Cell)
APC_PS_l APC_PS_l 0.0 compartment (Cell)
APC_f APC_f 0.0 compartment (Cell)
APC_l APC_l 0.0 compartment (Cell)
AT_f AT_f 3400.0 compartment (Cell)
II_f II_f 1400.0 compartment (Cell)
II_l II_l 0.0 compartment (Cell)
IIa_AT_f IIa_AT_f 0.0 compartment (Cell)
IIa_TM_PC_l IIa_TM_PC_l 0.0 compartment (Cell)
IIa_TM_l IIa_TM_l 0.0 compartment (Cell)
IIa_f IIa_f 0.0 compartment (Cell)
IX_f IX_f 90.0 compartment (Cell)
IX_l IX_l 0.0 compartment (Cell)
IXa_AT_f IXa_AT_f 0.0 compartment (Cell)
IXa_VIIIa_X_l IXa_VIIIa_X_l 0.0 compartment (Cell)
IXa_VIIIa_l IXa_VIIIa_l 0.0 compartment (Cell)
IXa_f IXa_f 0.0 compartment (Cell)
IXa_l IXa_l 0.0 compartment (Cell)
LIPID LIPID 849079.0 compartment (Cell)
PC_f PC_f 60.0 compartment (Cell)
PC_l PC_l 0.0 compartment (Cell)
PS_f PS_f 300.0 compartment (Cell)
PS_l PS_l 0.0 compartment (Cell)
TFPI_Xa_TF_VIIa_l TFPI_Xa_TF_VIIa_l 0.0 compartment (Cell)
TFPI_Xa_l TFPI_Xa_l 0.0 compartment (Cell)
TFPI_f TFPI_f 2.5 compartment (Cell)
TF_VII_Xa_l TF_VII_Xa_l 0.0 compartment (Cell)
TF_VII_l TF_VII_l 0.0 compartment (Cell)
TF_VIIa_IX_l TF_VIIa_IX_l 0.0 compartment (Cell)
TF_VIIa_IXa_l TF_VIIa_IXa_l 0.0 compartment (Cell)
TF_VIIa_X_l TF_VIIa_X_l 0.0 compartment (Cell)
TF_VIIa_Xa_l TF_VIIa_Xa_l 0.0 compartment (Cell)
TF_VIIa_l TF_VIIa_l 0.0 compartment (Cell)
TF_l TF_l 0.005 compartment (Cell)
TM_l TM_l 1.0 compartment (Cell)
VIII_IIa_l VIII_IIa_l 0.0 compartment (Cell)
VIII_Xa_l VIII_Xa_l 0.0 compartment (Cell)
VIII_f VIII_f 0.7 compartment (Cell)
VIII_l VIII_l 0.0 compartment (Cell)
VIII_mIIa_l VIII_mIIa_l 0.0 compartment (Cell)
VIIIa_f VIIIa_f 0.0 compartment (Cell)
VIIIa_l VIIIa_l 0.0 compartment (Cell)
VIIIai_f VIIIai_f 0.0 compartment (Cell)
VIIIai_l VIIIai_l 0.0 compartment (Cell)
VII_Xa_l VII_Xa_l 0.0 compartment (Cell)
VII_f VII_f 10.0 compartment (Cell)
VII_l VII_l 0.0 compartment (Cell)
VIIa_f VIIa_f 0.1 compartment (Cell)
VIIa_l VIIa_l 0.0 compartment (Cell)
V_IIa_l V_IIa_l 0.0 compartment (Cell)
V_Xa_l V_Xa_l 0.0 compartment (Cell)
V_f V_f 20.0 compartment (Cell)
V_l V_l 0.0 compartment (Cell)
V_mIIa_l V_mIIa_l 0.0 compartment (Cell)
Va_f Va_f 0.0 compartment (Cell)
Va_l Va_l 0.0 compartment (Cell)
Vai_f Vai_f 0.0 compartment (Cell)
Vai_l Vai_l 0.0 compartment (Cell)
XI_IIa_l XI_IIa_l 0.0 compartment (Cell)
XI_f XI_f 30.0 compartment (Cell)
XIa_IX_l XIa_IX_l 0.0 compartment (Cell)
XIa_l XIa_l 0.0 compartment (Cell)
X_f X_f 170.0 compartment (Cell)
X_l X_l 0.0 compartment (Cell)
Xa_AT_f Xa_AT_f 0.0 compartment (Cell)
Xa_Va_II_l Xa_Va_II_l 0.0 compartment (Cell)
Xa_Va_l Xa_Va_l 0.0 compartment (Cell)
Xa_Va_mIIa_l Xa_Va_mIIa_l 0.0 compartment (Cell)
Xa_f Xa_f 0.0 compartment (Cell)
Xa_l Xa_l 0.0 compartment (Cell)
mIIa_AT_l mIIa_AT_l 0.0 compartment (Cell)
mIIa_f mIIa_f 0.0 compartment (Cell)
mIIa_l mIIa_l 0.0 compartment (Cell)

Reactions (id, equation, then rate law)
LB1 Factor II lipid binding II_f + {100.0}LIPID > II_l

compartment * (konII * II_f * LIPID / nva - koffII * II_l)
LB10 Factor IXa lipid binding IXa_f + {100.0}LIPID > IXa_l

compartment * (konIXa * IXa_f * LIPID / nva - koffIXa * IXa_l)
LB11 Factor X lipid binding X_f + {100.0}LIPID > X_l

compartment * (konX * X_f * LIPID / nva - koffX * X_l)
LB12 Factor Xa lipid binding Xa_f + {100.0}LIPID > Xa_l

konXa * Xa_f * LIPID / nva - koffXa * Xa_l
LB13 APC lipid binding APC_f + {100.0}LIPID > APC_l

compartment * (konAPC * APC_f * LIPID / nva - koffAPC * APC_l)
LB14 PS lipid binding PS_f + {100.0}LIPID > PS_l

compartment * (konPS * PS_f * LIPID / nva - koffPS * PS_l)
LB15 Factor VIIIai lipid binding VIIIai_f + {100.0}LIPID > VIIIai_l

compartment * (konVIIIai * VIIIai_f * LIPID / nva - koffVIIIai * VIIIai_l)
LB16 Factor Vai lipid binding Vai_f + {100.0}LIPID > Vai_l

compartment * (konVai * Vai_f * LIPID / nva - koffVai * Vai_l)
LB17 PC lipid binding PC_f + {100.0}LIPID > PC_l

compartment * (konPC * PC_f * LIPID / nva - koffPC * PC_l)
LB2 Factor mIIa lipid binding mIIa_f + {100.0}LIPID > mIIa_l

compartment * (konmIIa * mIIa_f * LIPID / nva - koffmIIa * mIIa_l)
LB3 Factor V lipid binding V_f + {100.0}LIPID > V_l

compartment * (konV * V_f * LIPID / nva - koffV * V_l)
LB4 Factor Va lipid binding Va_f + {100.0}LIPID > Va_l

compartment * (konVa * Va_f * LIPID / nva - koffVa * Va_l)
LB5 Factor VII lipid binding VII_f + {100.0}LIPID > VII_l

compartment * (konVII * VII_f * LIPID / nva - koffVII * VII_l)
LB6 Factor VIIa lipid binding VIIa_f + {100.0}LIPID > VIIa_l

compartment * (konVIIa * VIIa_f * LIPID / nva - koffVIIa * VIIa_l)
LB7 Factor VIII lipid binding VIII_f + {100.0}LIPID > VIII_l

compartment * (konVIII * VIII_f * LIPID / nva - koffVIII * VIII_l)
LB8 Factor VIIIa lipid binding VIIIa_f + {100.0}LIPID > VIIIa_l

compartment * (konVIIIa * VIIIa_f * LIPID / nva - koffVIIIa * VIIIa_l)
LB9 Factor IX lipid binding IX_f + {100.0}LIPID > IX_l

compartment * (konIX * IX_f * LIPID / nva - koffIX * IX_l)
R1 TF_VIIa binding VIIa_l + TF_l > TF_VIIa_l

compartment * (k1 * TF_l * VIIa_l - k2 * TF_VIIa_l)
R10 Xa_VIII binding Xa_l + VIII_l > VIII_Xa_l

k24 * VIII_l * Xa_l - k25 * VIII_Xa_l
R10b Factor VIII activation VIII_Xa_l > Xa_l + VIIIa_l

compartment * k26 * VIII_Xa_l
R11 IIa_f + V_l > V_IIa_l

compartment * (k27 * V_l * IIa_f - k28 * V_IIa_l)
R11b V_IIa_l > IIa_f + Va_l

compartment * k29 * V_IIa_l
R12 IIa_f + VIII_l > VIII_IIa_l

compartment * (k30 * VIII_l * IIa_f - k31 * VIII_IIa_l)
R12b VIII_IIa_l > IIa_f + VIIIa_l

compartment * k32 * VIII_IIa_l
R13 II_l + Xa_Va_l > Xa_Va_II_l

compartment * (k33 * Xa_Va_l * II_l - k34 * Xa_Va_II_l)
R14 mIIa_l + Xa_Va_l > Xa_Va_mIIa_l

compartment * (k35 * Xa_Va_l * mIIa_l - k36 * Xa_Va_mIIa_l)
R15 Xa_Va_II_l > Xa_Va_mIIa_l

compartment * k37 * Xa_Va_II_l
R15b Xa_Va_mIIa_l > IIa_f + Xa_Va_l

compartment * k38 * Xa_Va_mIIa_l
R16 Xa_l + VII_l > VII_Xa_l

compartment * (k39 * VII_l * Xa_l - k40 * VII_Xa_l)
R16b VII_Xa_l > Xa_l + VIIa_l

compartment * k41 * VII_Xa_l
R17 IIa_f + XI_f > XI_IIa_l

compartment * (k42 * XI_f * IIa_f - k43 * XI_IIa_l)
R17b XI_IIa_l > IIa_f + XIa_l

compartment * k44 * XI_IIa_l
R18 VIIIa_l + APC_PS_l > APC_PS_VIIIa_l

compartment * (k45 * APC_PS_l * VIIIa_l - k46 * APC_PS_VIIIa_l)
R18b APC_PS_VIIIa_l > VIIIai_l + APC_PS_l

compartment * k47 * APC_PS_VIIIa_l
R19 Va_l + APC_PS_l > APC_PS_Va_l

compartment * (k48 * APC_PS_l * Va_l - k49 * APC_PS_Va_l)
R19b APC_PS_Va_l > Vai_l + APC_PS_l

compartment * k50 * APC_PS_Va_l
R2 TF_VII binding VII_l + TF_l > TF_VII_l

compartment * (k3 * TF_l * VII_l - k4 * TF_VII_l)
R20 Xa_f + TFPI_f > TFPI_Xa_l

compartment * (k51 * TFPI_f * Xa_f - k52 * TFPI_Xa_l)
R21 TF_VIIa_l + TFPI_Xa_l > TFPI_Xa_TF_VIIa_l

compartment * (k53 * TFPI_Xa_l * TF_VIIa_l - k54 * TFPI_Xa_TF_VIIa_l)
R22 AT_f + IXa_f > IXa_AT_f

compartment * k55 * IXa_f * AT_f
R23 AT_f + Xa_f > Xa_AT_f

compartment * k56 * Xa_f * AT_f
R24 AT_f + IIa_f > IIa_AT_f

compartment * k57 * IIa_f * AT_f
R25 mIIa_l + V_l > V_mIIa_l

compartment * (k58 * V_l * mIIa_l - k59 * V_mIIa_l)
R25b V_mIIa_l > mIIa_l + Va_l

compartment * k60 * V_mIIa_l
R26 mIIa_l + VIII_l > VIII_mIIa_l

compartment * (k61 * VIII_l * mIIa_l - k62 * VIII_mIIa_l)
R26b VIII_mIIa_l > mIIa_l + VIIIa_l

compartment * k63 * VIII_mIIa_l
R27 TM_l + IIa_f > IIa_TM_l

compartment * (k64 * IIa_f * TM_l - k65 * IIa_TM_l)
R28 PC_l + IIa_TM_l > IIa_TM_PC_l

compartment * (k66 * IIa_TM_l * PC_l - k67 * IIa_TM_PC_l)
R28b IIa_TM_PC_l > APC_l + IIa_TM_l

compartment * k68 * IIa_TM_PC_l
R29 AT_f + mIIa_f > mIIa_AT_l

compartment * k69 * mIIa_f * AT_f
R3 IX_TF_VIIa binding IX_l + TF_VIIa_l > TF_VIIa_IX_l

compartment * (k5 * TF_VIIa_l * IX_l - k6 * TF_VIIa_IX_l)
R30 PS_l + APC_l > APC_PS_l

compartment * (k70 * APC_l * PS_l - k71 * APC_PS_l)
R31 IX_l + XIa_l > XIa_IX_l

compartment * (k72 * XIa_l * IX_l - k73 * XIa_IX_l)
R31b XIa_IX_l > IXa_l + XIa_l

compartment * k74 * XIa_IX_l
R3b Factor IX activation TF_VIIa_IX_l > TF_VIIa_l + IXa_l

compartment * k7 * TF_VIIa_IX_l
R4 X_TF_VIIa complex formation X_l + TF_VIIa_l > TF_VIIa_X_l

compartment * (k8 * TF_VIIa_l * X_l - k9 * TF_VIIa_X_l)
R4b Factor X activation TF_VIIa_X_l > TF_VIIa_Xa_l

compartment * k10 * TF_VIIa_X_l
R4c Factor Xa release TF_VIIa_Xa_l > Xa_l + TF_VIIa_l

compartment * k75 * TF_VIIa_Xa_l
R5 Xa_TF_VII binding Xa_l + TF_VII_l > TF_VII_Xa_l

compartment * (k11 * TF_VII_l * Xa_l - k12 * TF_VII_Xa_l)
R5b TF_VII activation TF_VII_Xa_l > Xa_l + TF_VIIa_l

compartment * k13 * TF_VII_Xa_l
R6 VIIIa_IXa binding VIIIa_l + IXa_l > IXa_VIIIa_l

compartment * (k14 * IXa_l * VIIIa_l - k15 * IXa_VIIIa_l)
R7 Va_Xa binding Va_l + Xa_l > Xa_Va_l

compartment * (k16 * Xa_l * Va_l - k17 * Xa_Va_l)
R8 X_IXa_VIIIa complex formation X_l + IXa_VIIIa_l > IXa_VIIIa_X_l

compartment * (k18 * IXa_VIIIa_l * X_l - k19 * IXa_VIIIa_X_l)
R8b Factor X activation IXa_VIIIa_X_l > Xa_l + IXa_VIIIa_l

compartment * k20 * IXa_VIIIa_X_l
R9 V_Xa binding Xa_l + V_l > V_Xa_l

compartment * (k21 * V_l * Xa_l - k22 * V_Xa_l)
R9b Factor V activation V_Xa_l > Xa_l + Va_l

compartment * k23 * V_Xa_l

Global parameters

Id Value
k1 0.5
k10 1.5
k11 0.05
k12 44.8
k13 15.2
k14 0.1
k15 0.2
k16 1.0
k17 1.0
k18 0.1
k19 10.7
k2 0.005
k20 8.3
k21 0.1
k22 1.0
k23 0.043
k24 0.1
k25 2.1
k26 0.023
k27 0.1
k28 6.94
k29 0.23
k3 0.005
k30 0.1
k31 13.8
k32 0.9
k33 0.1
k34 100.0
k35 0.1
k36 66.0
k37 13.0
k38 15.0
k39 0.05
k4 0.005
k40 44.8
k41 15.2
k42 0.1
k43 10.0
k44 1.43
k45 0.1
k46 1.6
k47 0.4
k48 0.1
k49 1.6
k5 0.01
k50 0.4
k51 0.016
k52 0.00033
k53 0.01
k54 0.0011
k55 0.00000049
k56 0.0000023
k57 0.0000683
k58 0.1
k59 6.94
k6 2.09
k60 1.035
k61 0.1
k62 13.8
k63 0.9
k64 1.0
k65 0.5
k66 0.1
k67 6.4
k68 3.6
k69 0.00000683
k7 0.34
k70 0.1
k71 0.5
k72 0.01
k73 1.417
k74 0.183
k75 1.0
k8 0.1
k9 32.5
koffAPC 3.5
koffII 1.0
koffIX 0.115
koffIXa 0.115
koffPC 11.5
koffPS 0.2
koffV 0.145
koffVII 0.66
koffVIII 0.1
koffVIIIa 0.335
koffVIIIai 0.335
koffVIIa 0.227
koffVa 0.17
koffVai 0.17
koffX 1.9
koffXa 3.3
koffmIIa 0.475
konAPC 0.05
konII 0.0043
konIX 0.05
konIXa 0.05
konPC 0.05
konPS 0.05
konV 0.05
konVII 0.05
konVIII 0.05
konVIIIa 0.05
konVIIIai 0.05
konVIIa 0.05
konVa 0.057
konVai 0.057
konX 0.01
konXa 0.029
konmIIa 0.05
nva 100.0

Local parameters

Id Value Reaction

Assignment rules

Rate rules

Algebraic rules

Trigger Assignments